# 3',5'-cyclic-AMP phosphodiesterase
EC 3.1.4.53
Class: Hydrolases > Acting on ester bonds > Phosphoric-diester hydrolases
Systematic name: 3',5'-cyclic-AMP 5'-nucleotidohydrolase
Also called: cAMP-specific phosphodiesterase; cAMP-specific PDE; PDE1; PDE2A; PDE2B; PDE4; PDE7; PDE8; PDEB1; PDEB2

Reaction:
adenosine 3',5'-cyclic phosphate + H2O = AMP

Reactions in KEGG:
3',5'-Cyclic AMP + H2O <=> AMP (R00191)

Substrates:
adenosine 3',5'-cyclic phosphate; H2O

Products:
AMP

Pathways:
Purine metabolism (map00230)
Metabolic pathways (map01100)

Comment:
Requires Mg2+ or Mn2+ for activity [2]. This enzyme is specific for 3',5'-cAMP and does not hydrolyse other nucleoside 3',5'-cyclic phosphates such as cGMP (cf. EC 3.1.4.17, 3,5-cyclic-nucleotide phosphodiesterase and EC 3.1.4.35, 3,5-cyclic-GMP phosphodiesterase). It is involved in modulation of the levels of cAMP, which is a mediator in the processes of cell transformation and proliferation [3].

Orthologs:
high affinity cAMP-specific and IBMX-insensitive 3',5'-cyclic phosphodiesterase 8 (PDE8, K18437): human PDE8A, PDE8B
cAMP-specific phosphodiesterase (PDEB2, PDE2B, K13294)
high affinity cAMP-specific 3',5'-cyclic phosphodiesterase 7 (PDE7, K18436): human PDE7B, PDE7A
3',5'-cyclic-AMP phosphodiesterase (cpdA, K03651): E. coli cpdA
cAMP-specific phosphodiesterase 4 (PDE4, K13293): human PDE4A, PDE4B, PDE4C, PDE4D

History:
EC 3.1.4.53 created 2008, modified 2011

References:
Alonso GD et al. TcPDE4, a novel membrane-associated cAMP-specific phosphodiesterase from Trypanosoma cruzi. Mol Biochem Parasitol 145:40-9 (2006) PMID:16225937
Bader S et al. DdPDE4, a novel cAMP-specific phosphodiesterase at the surface of dictyostelium cells. J Biol Chem 281:20018-26 (2006) PMID:16644729
Rascon A et al. Cloning and characterization of a cAMP-specific phosphodiesterase (TbPDE2B) from Trypanosoma brucei. Proc Natl Acad Sci U S A 99:4714-9 (2002) PMID:11930017
Johner A et al. Cyclic nucleotide specific phosphodiesterases of Leishmania major. BMC Microbiol 6:25 (2006) PMID:16522215
Lugnier C et al. Characterization of cyclic nucleotide phosphodiesterase isoforms associated to isolated cardiac nuclei. Biochim Biophys Acta 1472:431-46 (1999) PMID:10564757
Imamura R et al. Identification of the cpdA gene encoding cyclic 3',5'-adenosine monophosphate phosphodiesterase in Escherichia coli. J Biol Chem 271:25423-9 (1996) PMID:8810311
